L-histidine degradation III

Organisms with evidence: Pseudomonas putida, Bacillus subtilis, Homo sapiens, Pseudomonas fluorescens, Escherichia coli str. K-12 substr. MG1655, Neomoorella thermoacetica, Methylorubrum extorquens AM1, Bacillus methanolicus, Mycoplasmoides pneumoniae M129, Lathyrus oleraceus
Source: MetaCyc

Identifier: PWY-5030
Pathway class: L-histidine Degradation
Expected taxonomic range: Mammalia

Reactions in order:
1. L-histidine => ammonium + urocanate (EC 4.3.1.3; HISTIDINE-AMMONIA-LYASE-RXN)
   enzyme: histidase [Pseudomonas putida], encoded by hutH (P21310); cofactors: 3,5-dihydro-5-methylidene-4H-imidazol-4-one; activated by urocanate (allosteric); inhibited by urocanate (competitive)
   enzyme: histidase [Bacillus subtilis], encoded by hutH (BSU39350); cofactors: 3,5-dihydro-5-methylidene-4H-imidazol-4-one
   enzyme: histidase [Homo sapiens], encoded by HAL (P42357)
2. urocanate + H2O => 4-imidazolone-5-propanoate (EC 4.2.1.49; UROCANATE-HYDRATASE-RXN)
   enzyme: urocanase [Bacillus subtilis], encoded by hutU (BSU39360); cofactors: NAD+; activated by pyridoxal 5'-phosphate; inhibited by imidazole propionate (competitive)
   enzyme: urocanase [Pseudomonas putida], encoded by hutU (P25080); cofactors: NAD+; activated by urocanate; inhibited by phenylhydrazine, hydroxylamine, succinate (competitive), fumarate, imidazole propionate, hydrogen cyanide, borohydride
3. 4-imidazolone-5-propanoate + H2O => N-formimino-L-glutamate (EC 3.5.2.7; IMIDAZOLONEPROPIONASE-RXN)
   enzyme: imidazolone-5-propionate hydrolase [Bacillus subtilis], encoded by hutI (BSU39370)
   enzyme: imidazole propionase, gene not recorded; inhibited by hydroxylamine, p-chloromercuribenzoate, semicarbazide
   enzyme: imidazolonepropionase [Pseudomonas fluorescens], encoded by hutI (O31200)
4. N-formimino-L-glutamate + a tetrahydrofolate => a 5-formiminotetrahydrofolate + L-glutamate (EC 2.1.2.5; GLUTAMATE-FORMIMINOTRANSFERASE-RXN)
   enzyme: glutamate formimidoyltransferase [Homo sapiens], encoded by FTCD (O95954)
5. a 5-formiminotetrahydrofolate + 2 H+ <=> ammonium + a 5,10-methenyltetrahydrofolate (EC 4.3.1.4; 4.3.1.4-RXN)
   enzyme: formimidoyltetrahydrofolate cyclodeaminase, gene not recorded; inhibited by Zn2+, a tetrahydrofolate (competitive)
   enzyme: formimidoyltetrahydrofolate cyclodeaminase [Homo sapiens], encoded by FTCD (O95954)
6. a 5,10-methenyltetrahydrofolate + H2O <=> an N10-formyltetrahydrofolate + H+ (EC 3.5.4.9; METHENYLTHFCYCLOHYDRO-RXN)
   enzyme: methenyltetrahydrofolate cyclohydrolase [Escherichia coli], encoded by folD (b0529); inhibited by 10-formyl-tetrahydrofolate mono-L-glutamate (competitive); located in cytosol
   enzyme: methenyltetrahydrofolate cyclohydrolase [Moorella thermoacetica], encoded by folD (Moth_1516)
   enzyme: methenyltetrahydrofolate cyclohydrolase [Homo sapiens], encoded by MTHFD2 (P13995); located in mitochondrion
   enzyme: methenyl tetrahydrofolate cyclohydrolase [Methylobacterium extorquens], encoded by fchA (MexAM1_META1p1729)
   enzyme: 5,10-methenyl-tetrahydropteroyl-[γ-Glu] 5-hydrolase (decyclizing), gene not recorded (protein CYC subunits); inhibited by 7,8-dihydrofolate monoglutamate (competitive)
   enzyme: methenyl tetrahydrofolate cyclohydrolase, gene not recorded (protein FolD)
   enzyme: methenyltetrahydrofolate cyclohydrolase [Bacillus methanolicus], encoded by folD (I3EAB7)
   enzyme: methenyltetrahydrofolate cyclohydrolase [Homo sapiens], encoded by MTHFD1 (P11586)
   enzyme: methenyltetrahydrofolate cyclohydrolase [Mycoplasma pneumoniae], encoded by folD (MPN_017)
   enzyme: 5,10-methenyltetrahydrofolate 5-hydrolase (decyclizing), gene not recorded (protein CYC subunits)
   enzyme: methenyltetrahydrofolate cyclohydrolase, encoded by folD
   enzyme: methenyltetrahydrofolate cyclohydrolase [Pisum sativum], encoded by AF030516; located in cytosol

Genes (10): hutH, HAL, hutU, hutI, FTCD, folD, MTHFD2, fchA, MTHFD1, AF030516
